Exostosin-1 (gene EXT1, UniProt A5D7I4, BMDBP00847)

Organism: Bos taurus
Type: enzyme
EC: 2.4.1.225
General function: Involved in glucuronosyl-N-acetylglucosaminyl-proteogly
Specific function: Glycosyltransferase required for the biosynthesis of heparan-sulfate. The EXT1/EXT2 complex possesses substantially higher glycosyltransferase activity than EXT1 or EXT2 alone. Required for the exosomal release of SDCBP, CD63 and syndecan (By similarity).

Associated metabolites:
Uridine diphosphate-N-acetylglucosamine; Uridine diphosphate glucuronic acid; UDP-D-Xylose

Pathways:
Protein glycosylation; Protein modification